MNXR163382: 7-(hydroxymethyl)bacteriochlorophyllide c:S-adenosyl-L-methionine oxidoreductase (C-7(1)-hydroxylating)

Reaction: 5'-deoxyadenosine (MNXM1103313) + H(+) (MNXM1) + L-methionine (MNXM738804) + 7-(Dihydroxymethyl)bacteriochlorophyllide c (MNXM743671) = S-adenosyl-L-methionine (MNXM1363767) + 7-(Hydroxymethyl)bacteriochlorophyllide c (MNXM166659) + H2O (WATER)
Mass and charge balanced.
Compounds:
- 5'-deoxyadenosine (MNXM1103313; chebi:17319), C10H13N5O3, charge 0, SMILES C[C@H]1O[C@@H](N2C=NC3=C2N=CN=C3N)[C@H](O)[C@@H]1O
- H(+) (MNXM1; mnx:PROTON), H, charge 1, SMILES [H+]
- L-methionine (MNXM738804; chebi:57844), C5H11NO2S, charge 0, SMILES CSCC[C@H]([NH3+])C(=O)[O-]
- 7-(Dihydroxymethyl)bacteriochlorophyllide c (MNXM743671; keggC:C20650), C31H28MgN4O6*2, charge 0, SMILES [*]C1=C(C(O)O)/C2=C/C3=C(C(C)O)C(C)=C4/C(C)=C5\N=C(C6=C7C(=C([*])/C(=C/C1=N2)N7[Mg]N34)C(=O)C6)[C@@H](CCC(=O)O)[C@@H]5C
- S-adenosyl-L-methionine (MNXM1363767; chebi:59789), C15H23N6O5S, charge 1, SMILES C[S+](CC[C@H]([NH3+])C(=O)[O-])C[C@H]1O[C@@H](N2C=NC3=C2N=CN=C3N)[C@H](O)[C@@H]1O
- 7-(Hydroxymethyl)bacteriochlorophyllide c (MNXM166659; keggC:C21407), C31H28MgN4O5*2, charge 0, SMILES [*]C1=C(CO)/C2=C/C3=C(C(C)O)C(C)=C4/C(C)=C5\N=C(C6=C7C(=C([*])/C(=C/C1=N2)N7[Mg]N34)C(=O)C6)[C@@H](CCC(=O)O)[C@@H]5C
- H2O (WATER; mnx:WATER), H2O, charge 0, SMILES [H]O[H]
EC numbers: 1.17.98.2 (bacteriochlorophyllide c C-7(1)-hydroxylase)

The same reaction in each source database:
- KEGG R10437 (7-(hydroxymethyl)bacteriochlorophyllide c:S-adenosyl-L-methionine oxidoreductase (C-7(1)-hydroxylating)): S-Adenosyl-L-methionine + 7-(Hydroxymethyl)bacteriochlorophyllide c + H2O <=> 7-(Dihydroxymethyl)bacteriochlorophyllide c + 5'-Deoxyadenosine + L-Methionine
